Organism: Arabidopsis thaliana
Source: AGRIS AtRegNet

Targets (1):
- MYB63 (AT1G79180), myb domain protein 63: direct, Taylor-Teeples et al. 2014, PMID 25533953

Regulon: GBF4 regulon
Regulator gene: AT1G03970, G-box binding factor 4
